HAUS8
Organism: Homo sapiens
Identifier: Q9BT25
Protein name: HAUS augmin-like complex subunit 8

Regulation collected from pathway and interaction resources:
1. AURKA (Aurora kinase A) acts on HAUS8 [PhosphoSite; PMID 21705324]
2. AR (Androgen receptor) regulates transcription of HAUS8 [HTRIdb; PMID 20610535]
3. E2F4 (Transcription factor E2F4) regulates transcription of HAUS8 [ENCODE-proximal, HOCOMOCO, HTRIdb, PAZAR, DoRothEA confidence C; PMID 17531812]
4. Phosphorylation at Ser19 by AURKA [PhosphoSite]
5. Phosphorylation at Ser20 by AURKA [PhosphoSite]
6. Binding partners, no direction known: HAUS6 [DIP, HINT, IntAct, Lit-BM-17; PMID 19369198, 25173975, 36114186, 20360068]

Intercellular roles and location: intracellular